Organism: Clostridium botulinum (strain 657 / Type Ba4)

Member: Formate--tetrahydrofolate ligase, gene fhs (CLJ_B3847), UniProt C3KVU4, EC 6.3.4.3
  (6S)-5,6,7,8-tetrahydrofolate + formate + ATP = (6R)-10-formyltetrahydrofolate + ADP + phosphate [RHEA:20221]
  Evidence for the pathway: by sequence model
Member: Bifunctional protein FolD, gene folD (CLJ_B1213), UniProt C3KT80, EC 1.5.1.5, 3.5.4.9
  (6R)-5,10-methylene-5,6,7,8-tetrahydrofolate + NADP(+) = (6R)-5,10-methenyltetrahydrofolate + NADPH [RHEA:22812]
  (6R)-5,10-methenyltetrahydrofolate + H2O = (6R)-10-formyltetrahydrofolate + H(+) [RHEA:23700]
  Function: Catalyzes the oxidation of 5,10-methylenetetrahydrofolate to 5,10-methenyltetrahydrofolate and then the hydrolysis of 5,10-methenyltetrahydrofolate to 10-formyltetrahydrofolate.
  Evidence for the pathway: by sequence model
Member: Serine hydroxymethyltransferase, gene glyA (CLJ_B2825), UniProt C3L181, EC 2.1.2.1
  (6R)-5,10-methylene-5,6,7,8-tetrahydrofolate + glycine + H2O = (6S)-5,6,7,8-tetrahydrofolate + L-serine [RHEA:15481]
  Cofactors: pyridoxal 5'-phosphate
  Location: Cytoplasm
  Evidence for the pathway: by sequence model

Pathway: tetrahydrofolate interconversion (one-carbon metabolism) in Clostridium botulinum (strain 657 / Type Ba4).
